FHOD1 (formin homology 2 domain containing 1)
Signalling relations curated in SPIKE. Organism: Homo sapiens.

Interacts with: GRB2 (Y2H) [PMID 18624398]; APC (Y2H) [PMID 20936779]; BBS7 (Y2H) [PMID 18000879]; YWHAZ (Y2H) [PMID 20936779]; FHOD1 (IP) [PMID 15642356]; FHOD1 (IP) [PMID 15642356]; BBS1 (Y2H) [PMID 18000879]; EXOSC8 (Y2H) [PMID 15231747, 17145710]; CSPG4 (Y2H) [PMID 14667819]; ZMYND8 (IP) [PMID 16713569]; RAC1 [PMID 15642356]; RANBP2 (Y2H) [PMID 20936779]; RNF5 (Y2H) [PMID 14667819, 17145710]